Curated chemical-gene interactions, Comparative Toxicogenomics Database
Organism: Homo sapiens

The compound binds to protein:
- HTR6 (PMID 12112397)

Interactions in context:
- the compound inhibits the reaction [5-chloro-2-methyl-3-(1,2,3,6-tetrahydro-4-pyridinyl)-1H-indole results in increased activity of and results in increased phosphorylation of MAPK1 protein] (PMID 21864673)
- the compound inhibits the reaction [5-chloro-2-methyl-3-(1,2,3,6-tetrahydro-4-pyridinyl)-1H-indole results in increased activity of and results in increased phosphorylation of MAPK3 protein] (PMID 21864673)

Compound: SB 258585 (MeSH C418570)
